iRhto1108C (BioModels MODEL2408140001): Transport reactions (part 1 of 3)
Organism: an unnamed organism
643 reactions and 180 genes.
The model assigns no subsystems; reactions are grouped by the KEGG pathway of their KEGG reaction, so a group may be only a fragment of its pathway.

reaction | equation | compartment | EC | gene rule | PMID
1,6-beta-glucan synthase | UDP-D-glucose [cytoplasm] -> (1->6)-beta-D-glucan [cell envelope] + H+ [cytoplasm] + UDP [cytoplasm] | several | 2.4.1.- | KRE6 or SKN1 | -
Biomass Rt Clim | 1.00112 (1->3)-beta-D-glucan [cytoplasm] + 0.263454 (1->6)-beta-D-glucan [cell envelope] + 0.015503 (GlcNAc)2 (Man)5 (PP-Dol)1 [cytoplasm] + 0.386254 Ala-tRNA(Ala) [cytoplasm] + 0.0001 S-adenosyl-L-methionine [cytoplasm] + 0.152604 Arg-tRNA(Arg) [cytoplasm] + 0.183441 Asn-tRNA(Asn) [cytoplasm] + 0.183441 Asp-tRNA(Asp) [cytoplasm] + 167.449 ATP [cytoplasm] + 0.0001 biotin [cytoplasm] + 0.001286 Calcium ion [cytoplasm] + 0.023669 chitin [cytoplasm] + 0.0001 coenzyme A [cytoplasm] + 0.07053 CTP [cytoplasm] + 0.000114 Copper(II) ion [cytoplasm] + 0.005535 Cys-tRNA(Cys) [cytoplasm] + 0.007095 dATP [cytoplasm] + 0.011074 dCTP [cytoplasm] + 0.011074 dGTP [cytoplasm] + 4.1e-05 docosanoate [cytoplasm] + 0.007095 dTTP [cytoplasm] + 0.102571 episterol [cytoplasm] + 0.0001 FAD [cytoplasm] + 0.000664 iron [cytoplasm] + 0.305999 Gln-tRNA(Gln) [cytoplasm] + 0.305999 Glu-tRNA(Glu) [cytoplasm] + 0.351464 Gly-tRNA(Gly) [cytoplasm] + 0.016989 (GlcN)1 (Ino(acyl)-P)1 (Man)4 (EtN)3 (P)3 [endoplasmic reticulum] + 0.0618 GTP [cytoplasm] + 167.408 H2O [cytoplasm] + 0.000478 palmitate [cytoplasm] + 0.0001 heme a [cytoplasm] + 0.076302 His-tRNA(His) [cytoplasm] + 0.23286 Ile-tRNA(Ile) [cytoplasm] + 0.008081 Inositol-P-ceramide [Golgi] + 0.60365 Potassium ion [cytoplasm] + 0.316673 Leu-tRNA(Leu) [cytoplasm] + 0.001219 linoleate [cytoplasm] + 0.000327 alpha-linolenate [cytoplasm] + 0.259743 Lys-tRNA(Lys) [cytoplasm] + 0.04507 Met-tRNA(Met) [cytoplasm] + 0.063607 Magnesium ion [cytoplasm] + 9.4e-05 Manganese(II) ion [cytoplasm] + 0.0001 NAD [cytoplasm] + 0.0001 NADP(+) [cytoplasm] + 0.000318 stearate [cytoplasm] + 0.000584 oleate [cytoplasm] + 0.047788 O-Glycan of S. cerevisiae [Golgi] + 0.021936 1-Phosphatidyl-1D-myo-inositol [cytoplasm] + 0.041166 Phosphatidylcholine [cytoplasm] + 0.009943 Phosphatidylethanolamine [cytoplasm] + 0.148651 Phe-tRNA(Phe) [cytoplasm] + 0.166837 Pro-tRNA(Pro) [cytoplasm] + 0.005332 Phosphatidyl-L-serine [cytoplasm] + 0.0001 pyridoxal 5'-phosphate [cytoplasm] + 0.0001 riboflavin [cytoplasm] + 0.21072 Ser-tRNA(Ser) [cytoplasm] + 0.031223 sulphate [cytoplasm] + 0.0001 spermidine [cytoplasm] + 0.012646 Triacylglycerol [cytoplasm] + 0.0001 THF [cytoplasm] + 0.0001 TDP [cytoplasm] + 0.220209 Thr-tRNA(Thr) [cytoplasm] + 0.025698 Trp-tRNA(Trp) [cytoplasm] + 0.000252 tetracosanoate [cytoplasm] + 0.077488 Tyr-tRNA(Tyr) [cytoplasm] + 0.036971 UTP [cytoplasm] + 0.28979 Val-tRNA(Val) [cytoplasm] + 0.001576 Zinc(II) ion [cytoplasm] -> 167.408 ADP [cytoplasm] + 167.408 H+ [cytoplasm] + 167.303 phosphate [cytoplasm] + 0.246044 diphosphate [cytoplasm] + 0.386254 tRNA(Ala), cytoplasmic [cytoplasm] + 0.152604 tRNA(Arg), cytoplasmic [cytoplasm] + 0.183441 tRNA(Asn), cytoplasmic [cytoplasm] + 0.183441 tRNA(Asp), cytoplasmic [cytoplasm] + 0.005535 tRNA(Cys), cytoplasmic [cytoplasm] + 0.305999 tRNA(Gln), cytoplasmic [cytoplasm] + 0.305999 tRNA(Glu), cytoplasmic [cytoplasm] + 0.351464 tRNA(Gly), cytoplasmic [cytoplasm] + 0.076302 tRNA(His), cytoplasmic [cytoplasm] + 0.23286 tRNA(Ile), cytoplasmic [cytoplasm] + 0.316673 tRNA(Leu), cytoplasmic [cytoplasm] + 0.259743 tRNA(Lys), cytoplasmic [cytoplasm] + 0.04507 tRNA(Met), cytoplasmic [cytoplasm] + 0.148651 tRNA(Phe), cytoplasmic [cytoplasm] + 0.166837 tRNA(Pro), cytoplasmic [cytoplasm] + 0.21072 tRNA(Ser), cytoplasmic [cytoplasm] + 0.220209 tRNA(Thr), cytoplasmic [cytoplasm] + 0.025698 tRNA(Trp), cytoplasmic [cytoplasm] + 0.077488 tRNA(Tyr), cytoplasmic [cytoplasm] + 0.28979 tRNA(Val), cytoplasmic [cytoplasm] | several | - | - | -
NADH dehydrogenase | H+ [mitochondrion] + NADH [cytoplasm] + ubiquinone-9 [mitochondrion] -> NAD [cytoplasm] + ubiquinol-9 [mitochondrion] | several | 1.6.5.3 | NDE2 or NDE1 | -
(R)-mevalonate transport | (R)-mevalonate [extracellular] <-> (R)-mevalonate [cytoplasm] | several | - | - | -
(R,R)-butanediol transport | (R,R)-2,3-butanediol [cytoplasm] <-> (R,R)-2,3-butanediol [extracellular] | several | - | - | -
2-methylbutyl transport | 2-methylbutyl acetate [cytoplasm] -> 2-methylbutyl acetate [extracellular] | several | - | - | -
4-aminobutyrate transport | gamma-aminobutyrate [extracellular] + H+ [extracellular] -> gamma-aminobutyrate [cytoplasm] + H+ [cytoplasm] | several | - | UGA4 or PUT4,DIP5 | -
4-aminobutyrate transport | gamma-aminobutyrate [cytoplasm] <-> gamma-aminobutyrate [mitochondrion] | several | - | - | -
5-aminolevulinate transport | 5-aminolevulinate [extracellular] + H+ [extracellular] -> 5-aminolevulinate [cytoplasm] + H+ [cytoplasm] | several | - | UGA4 | -
5-aminolevulinate transport | 5-aminolevulinate [cytoplasm] <-> 5-aminolevulinate [mitochondrion] | several | - | - | -
5-formyltetrahydrofolic acid transport | 5-formyltetrahydrofolic acid [extracellular] <-> 5-formyltetrahydrofolic acid [cytoplasm] | several | - | - | -
acetic ester transport | ethyl acetate [cytoplasm] -> ethyl acetate [extracellular] | several | - | - | -
adenine transport | adenine [extracellular] + H+ [extracellular] -> adenine [cytoplasm] + H+ [cytoplasm] | several | - | FCY2 | -
adenine transport | adenine [cytoplasm] <-> adenine [mitochondrion] | several | - | - | -
adenosine transport | adenosine [extracellular] + H+ [extracellular] -> adenosine [cytoplasm] + H+ [cytoplasm] | several | - | FUN26 | -
ADP/ATP transporter | ADP [cytoplasm] + ATP [mitochondrion] <-> ADP [mitochondrion] + ATP [cytoplasm] | several | - | PET9 | -
ADP/ATP transporter | ADP [peroxisome] + ATP [cytoplasm] + H+ [peroxisome] -> ADP [cytoplasm] + ATP [peroxisome] + H+ [cytoplasm] | several | - | ANT1 | -
allantoate uniport | allantoate [extracellular] -> allantoate [cytoplasm] | several | - | DAL5 | -
allantoin uniport | allantoin [extracellular] -> allantoin [cytoplasm] | several | - | DAL4 | -
ammonia transport | ammonium [extracellular] <-> ammonium [cytoplasm] | several | - | MEP2 | -
AMP/ATP transporter | AMP [peroxisome] + ATP [cytoplasm] + H+ [peroxisome] -> AMP [cytoplasm] + ATP [peroxisome] + H+ [cytoplasm] | several | - | ANT1 | -
choline transport | choline [extracellular] + H+ [extracellular] -> choline [cytoplasm] + H+ [cytoplasm] | several | - | HNM1 | -
choline transport | choline [cell envelope] <-> choline [cytoplasm] | several | - | - | -
coenzyme A transport | coenzyme A [cytoplasm] -> coenzyme A [mitochondrion] | several | - | LEU5 | -
CTP transport | CMP [mitochondrion] + CTP [cytoplasm] + H+ [cytoplasm] -> CMP [cytoplasm] + CTP [mitochondrion] + H+ [mitochondrion] | several | - | RIM2 | -
CTP transport | CTP [mitochondrion] <-> CTP [mitochondrial membrane] | several | - | - | -
CTP/CMP antiport | CMP [mitochondrion] + CTP [cytoplasm] + 2 H+ [cytoplasm] -> CMP [cytoplasm] + CTP [mitochondrion] + 2 H+ [mitochondrion] | several | - | RIM2 | -
cytidine transport | cytidine [extracellular] + H+ [extracellular] -> cytidine [cytoplasm] + H+ [cytoplasm] | several | - | FUN26 | -
cytosine transport | cytosine [extracellular] + H+ [extracellular] -> cytosine [cytoplasm] + H+ [cytoplasm] | several | - | FCY2 | -
cytosine-purine antiport | cytosine [extracellular] + Purine [extracellular] <-> cytosine [cytoplasm] + Purine [cytoplasm] | several | - | FCY21,FCY2 | -
D-galactose transport | D-galactose [extracellular] + H+ [extracellular] -> D-galactose [cytoplasm] + H+ [cytoplasm] | several | - | STL1 or STL3_rt or STL4_rt or STL5_rt | -
D-lactate transport | H+ [extracellular] + (R)-lactate [extracellular] <-> H+ [cytoplasm] + (R)-lactate [cytoplasm] | several | - | JEN1 | -
D-lactate transport | H+ [cytoplasm] + (R)-lactate [cytoplasm] -> H+ [mitochondrion] + (R)-lactate [mitochondrion] | several | - | - | -
D-lactate/pyruvate antiport | (R)-lactate [cytoplasm] + pyruvate [mitochondrion] <-> (R)-lactate [mitochondrion] + pyruvate [cytoplasm] | several | - | - | -
pyruvate transport | H+ [extracellular] + pyruvate [extracellular] <-> H+ [cytoplasm] + pyruvate [cytoplasm] | several | - | JEN1 | -
pyruvate transport | H+ [cytoplasm] + pyruvate [cytoplasm] -> H+ [mitochondrion] + pyruvate [mitochondrion] | several | - | MPC1 and MPC3 | -
ethanolamine transport | ethanolamine [extracellular] <-> ethanolamine [cytoplasm] | several | - | - | -
FADH2 transport | FADH2 [cytoplasm] -> FADH2 [mitochondrion] | several | - | FLX1 | -
folic acid transport | folate [extracellular] <-> folate [cytoplasm] | several | - | - | -
GDP-mannose antiport | GDP-alpha-D-mannose [cytoplasm] + GMP [Golgi] -> GDP-alpha-D-mannose [Golgi] + GMP [cytoplasm] | several | - | VRG4 | -
GDP-alpha-D-mannose transport | GDP-alpha-D-mannose [cytoplasm] <-> GDP-alpha-D-mannose [Golgi] | several | - | - | -
glucose transport | D-glucose [extracellular] -> D-glucose [cytoplasm] | several | - | HXT13,HXT10 or STL1,HXT5 or GAL2,HXT2 or STL3_rt or STL4_rt or STL5_rt or STL1 or STL2_rt or STL6_rt or HXT_1_rt | -
glucose transport | D-glucose [cytoplasm] <-> D-glucose [vacuole] | several | - | rt7394 | -
Glucose transport | D-glucose [cytoplasm] <-> D-glucose [endoplasmic reticulum] | several | - | - | -
glutathione transport | glutathione [extracellular] -> glutathione [cytoplasm] | several | - | OPT1 | -
glutathione transport | glutathione [cytoplasm] <-> glutathione [vacuole] | several | - | YCF1 | -
reduced glutathione via ABC system | ATP [cytoplasm] + glutathione [cytoplasm] + H2O [cytoplasm] -> ADP [cytoplasm] + glutathione [vacuole] + H+ [cytoplasm] + phosphate [cytoplasm] | several | - | YCF1 | -
glycero-3-phospho-1-inositol transport | 1-(sn-glycero-3-phospho)-1D-myo-inositol [extracellular] <-> 1-(sn-glycero-3-phospho)-1D-myo-inositol [cytoplasm] | several | - | GIT1 | -
1-(sn-glycero-3-phospho)-1D-myo-inositol transport | 1-(sn-glycero-3-phospho)-1D-myo-inositol [cell envelope] <-> 1-(sn-glycero-3-phospho)-1D-myo-inositol [cytoplasm] | several | - | - | -
glycero-3-phosphocholine transport | sn-glycero-3-phosphocholine [extracellular] <-> sn-glycero-3-phosphocholine [cytoplasm] | several | - | GIT1 | -
sn-glycero-3-phosphocholine transport | sn-glycero-3-phosphocholine [endoplasmic reticulum membrane] <-> sn-glycero-3-phosphocholine [cytoplasm] | several | - | - | -
sn-glycero-3-phosphocholine transport | sn-glycero-3-phosphocholine [cell envelope] <-> sn-glycero-3-phosphocholine [cytoplasm] | several | - | - | -
glycerol transport | glycerol [extracellular] + H+ [extracellular] <-> glycerol [cytoplasm] + H+ [cytoplasm] | several | - | STL1 | -
glycerol transport, lipid particle-cytoplasm | glycerol [lipid particle] <-> glycerol [cytoplasm] | several | - | - | -
glycine transport | L-glycine [extracellular] + H+ [extracellular] <-> L-glycine [cytoplasm] + H+ [cytoplasm] | several | - | PUT4,DIP5 or GAP1 or DIP5 | -
glycine transport | L-glycine [cytoplasm] <-> L-glycine [mitochondrion] | several | - | YMC2 or HEM25 | -
glycogen vacuolar 'transport' via autophagy | Glycogen [cytoplasm] -> Glycogen [vacuole] | several | - | - | -
GTP/GDP translocase | GDP [mitochondrion] + GTP [cytoplasm] + H+ [cytoplasm] -> GDP [cytoplasm] + GTP [mitochondrion] + H+ [mitochondrion] | several | - | GGC1 | -
guanine transport | guanine [extracellular] + H+ [extracellular] <-> guanine [cytoplasm] + H+ [cytoplasm] | several | - | FCY2 | -
guanine transport | guanine [cytoplasm] <-> guanine [mitochondrion] | several | - | - | -
inositol transport | H+ [extracellular] + myo-inositol [extracellular] -> H+ [cytoplasm] + myo-inositol [cytoplasm] | several | - | ITR1 or STL6_rt | -
myo-inositol transport | myo-inositol [cytoplasm] <-> myo-inositol [endoplasmic reticulum membrane] | several | - | - | -
isoamyl acetate transport | isoamyl acetate [cytoplasm] -> isoamyl acetate [extracellular] | several | - | - | -
isobutyl acetate transport | isobutyl acetate [cytoplasm] -> isobutyl acetate [extracellular] | several | - | - | -
L-alanine transport | L-alanine [extracellular] + H+ [extracellular] <-> L-alanine [cytoplasm] + H+ [cytoplasm] | several | - | GAP1 or PUT4,DIP5 or DIP5 | -
L-arganine transport | L-arginine [extracellular] + H+ [extracellular] <-> L-arginine [cytoplasm] + H+ [cytoplasm] | several | - | CAN1,DIP5 or GAP1 | -
arginine transport | L-arginine [cytoplasm] + H+ [cytoplasm] -> L-arginine [mitochondrion] + H+ [mitochondrion] | several | - | - | -
L-arganine transport | L-arginine [cytoplasm] + H+ [vacuole] -> L-arginine [vacuole] + H+ [cytoplasm] | several | - | VBA5,VBA2 | -
L-aspartate transport | L-aspartate [vacuole] + H+ [vacuole] -> L-aspartate [cytoplasm] + H+ [cytoplasm] | several | - | AVT6 | - Closed in the default model.
L-aspartate transport | L-aspartate [extracellular] + H+ [extracellular] <-> L-aspartate [cytoplasm] + H+ [cytoplasm] | several | - | GAP1 or DIP5 | -
aspartate-glutamate transporter | L-aspartate [cytoplasm] + L-glutamate [peroxisome] <-> L-aspartate [peroxisome] + L-glutamate [cytoplasm] | several | - | - | -
aspartate-glutamate transporter | L-aspartate [mitochondrion] + L-glutamate [cytoplasm] -> L-aspartate [cytoplasm] + L-glutamate [mitochondrion] | several | - | AGC1 | -
L-glutamate transport | L-glutamate [cytoplasm] -> L-glutamate [mitochondrion] | several | - | AGC1 or YMC2 | -
L-glutamate transport | L-glutamate [extracellular] + H+ [extracellular] <-> L-glutamate [cytoplasm] + H+ [cytoplasm] | several | - | GAP1 or DIP5 | -
L-glutamate transport | L-glutamate [cytoplasm] <-> L-glutamate [nucleus] | several | - | - | -
L-cystine transport | L-cysteine [extracellular] + H+ [extracellular] <-> L-cysteine [cytoplasm] + H+ [cytoplasm] | several | - | GAP1 | -
L-cystine transport | L-cystine [vacuole] + H+ [vacuole] -> L-cystine [cytoplasm] + H+ [cytoplasm] | several | - | ERS1 | - Closed in the default model.
L-glutamate transport | L-glutamate [vacuole] + H+ [vacuole] -> L-glutamate [cytoplasm] + H+ [cytoplasm] | several | - | AVT6 | - Closed in the default model.
L-histidine transport | H+ [vacuole] + L-histidine [cytoplasm] -> H+ [cytoplasm] + L-histidine [vacuole] | several | - | VBA5,VBA2 or VBA1 | -
L-lactate transport | H+ [extracellular] + (S)-lactate [extracellular] -> H+ [cytoplasm] + (S)-lactate [cytoplasm] | several | - | JEN1 | -
L-lactate transport | (S)-lactate [cytoplasm] <-> (S)-lactate [mitochondrion] | several | - | JEN1 | -
L-lysine transport | H+ [extracellular] + L-lysine [extracellular] <-> H+ [cytoplasm] + L-lysine [cytoplasm] | several | - | GAP1 | -
L-lysine transport | H+ [vacuole] + L-lysine [cytoplasm] -> H+ [cytoplasm] + L-lysine [vacuole] | several | - | VBA5,VBA2 or VBA1 | -
lysine transport | L-lysine [cytoplasm] -> L-lysine [mitochondrion] | several | - | - | -
L-methionine transport | H+ [extracellular] + L-methionine [extracellular] <-> H+ [cytoplasm] + L-methionine [cytoplasm] | several | - | MUP1 or GAP1 | -
L-phenylalanine transport | H+ [extracellular] + L-phenylalanine [extracellular] <-> H+ [cytoplasm] + L-phenylalanine [cytoplasm] | several | - | GAP1 | -
phenylalanine transport | L-phenylalanine [cytoplasm] -> L-phenylalanine [mitochondrion] | several | - | - | -
L-proline transport | H+ [extracellular] + L-proline [extracellular] <-> H+ [cytoplasm] + L-proline [cytoplasm] | several | - | GAP1 or PUT4,DIP5 | -
L-proline transport | L-proline [cytoplasm] <-> L-proline [mitochondrion] | several | - | - | -
L-serine transport | H+ [extracellular] + L-serine [extracellular] <-> H+ [cytoplasm] + L-serine [cytoplasm] | several | - | GAP1 or DIP5 or TMS1 | -
L-serine transport | L-serine [cytoplasm] <-> L-serine [endoplasmic reticulum] | several | - | - | -
L-serine transport | L-serine [cytoplasm] <-> L-serine [mitochondrion] | several | - | FSF1 | -
L-serine transport | L-serine [cytoplasm] <-> L-serine [endoplasmic reticulum membrane] | several | - | - | -
L-valine transport | H+ [extracellular] + L-valine [extracellular] <-> H+ [cytoplasm] + L-valine [cytoplasm] | several | - | GAP1 | -
valine transport | L-valine [cytoplasm] <-> L-valine [mitochondrion] | several | - | - | -
maltose transport | H+ [extracellular] + maltose [extracellular] -> H+ [cytoplasm] + maltose [cytoplasm] | several | - | MAL11 | -
N,N'-diformyldityrosine transport | N,N'-diformyldityrosine [cytoplasm] -> N,N'-diformyldityrosine [extracellular] | several | - | DTR1 | -
NAD transport | NAD [cytoplasm] -> NAD [mitochondrion] | several | - | MRS4,YEA6 or YIA6 | -
NAD transport | dAMP [mitochondrion] + NAD [cytoplasm] -> dAMP [cytoplasm] + NAD [mitochondrion] | several | - | YIA6 | -
NAD transport | AMP [mitochondrion] + NAD [cytoplasm] -> AMP [cytoplasm] + NAD [mitochondrion] | several | - | YIA6 | -
NAD transport | dGMP [mitochondrion] + NAD [cytoplasm] -> dGMP [cytoplasm] + NAD [mitochondrion] | several | - | YIA6 | -
nicotinate transport | nicotinate [extracellular] <-> nicotinate [cytoplasm] | several | - | TNA1 | -
ornithine transport | H+ [cytoplasm] + ornithine [mitochondrion] -> H+ [mitochondrion] + ornithine [cytoplasm] | several | - | ORT1 | -
orntithine transport | H+ [extracellular] + ornithine [extracellular] <-> H+ [cytoplasm] + ornithine [cytoplasm] | several | - | CAN1,DIP5 or GAP1 | -
oxaloacetate transport | H+ [cytoplasm] + oxaloacetate [cytoplasm] -> H+ [mitochondrion] + oxaloacetate [mitochondrion] | several | - | OAC1 | -
pantothenate transport | H+ [extracellular] + (R)-pantothenate [extracellular] <-> H+ [cytoplasm] + (R)-pantothenate [cytoplasm] | several | - | FEN2 | -
pentaprenyl diphosphate transport | pentaprenyl diphosphate [cytoplasm] <-> pentaprenyl diphosphate [mitochondrion] | several | - | - | -
phenethyl acetate transport | phenethyl acetate [cytoplasm] -> phenethyl acetate [extracellular] | several | - | - | -
phosphate transport | H+ [extracellular] + phosphate [extracellular] <-> H+ [cytoplasm] + phosphate [cytoplasm] | several | - | PHO89 or PHO84 | -
phosphate transport | H+ [cytoplasm] + phosphate [cytoplasm] -> H+ [mitochondrion] + phosphate [mitochondrion] | several | - | PIC2 or MIR1 | -
putrescine transport | H+ [cytoplasm] + putrescine [extracellular] <-> H+ [extracellular] + putrescine [cytoplasm] | several | - | TPO1 or TPO4,TPO1 or rt1939 or rt1987 | -
putrescine transport | H+ [vacuole] + putrescine [cytoplasm] <-> H+ [cytoplasm] + putrescine [vacuole] | several | - | TPO1 or TPO4,TPO1 or rt1939 or rt1987 | -
S-adenosyl-L-methionine transport | S-adenosyl-L-methionine [cytoplasm] <-> S-adenosyl-L-methionine [mitochondrion] | several | - | PET8 | -
sodium proton antiporter | H+ [extracellular] + sodium [cytoplasm] <-> H+ [cytoplasm] + sodium [extracellular] | several | - | NHX1 or NHA1 | -
spermidine transport | H+ [cytoplasm] + spermidine [extracellular] <-> H+ [extracellular] + spermidine [cytoplasm] | several | - | DUR3 or GAP1 or TPO1 or rt1939 or rt1987 or TPO4,TPO1 | -
deoxyhypusine synthase | H2O [cytoplasm] + ubiquinone-9 [mitochondrion] + spermidine [cytoplasm] -> trimethylenediamine [cytoplasm] + 4-aminobutanal [cytoplasm] + ubiquinol-9 [mitochondrion] | several | 2.5.1.46 | DYS1 | -
4-aminobutanal transport | 4-aminobutanal [cytoplasm] <-> 4-aminobutanal [mitochondrion] | several | - | - | -
spermidine transport | H+ [vacuole] + spermidine [cytoplasm] <-> H+ [cytoplasm] + spermidine [vacuole] | several | - | TPO1 or rt1939 or rt1987 or TPO4,TPO1 | -
spermine transport | H+ [cytoplasm] + spermine [extracellular] <-> H+ [extracellular] + spermine [cytoplasm] | several | - | TPO2 or TPO1 or TPO3 or rt1939 or rt1987 or TPO4,TPO1 | -
spermine transport | H+ [vacuole] + spermine [cytoplasm] <-> H+ [cytoplasm] + spermine [vacuole] | several | - | TPO2 or TPO1 or TPO3 or rt1939 or rt1987 or TPO4,TPO1 | -
sulfate uniport | sulphate [extracellular] -> sulphate [cytoplasm] | several | - | SUL1 or SUL2,SUL1 | -
sulfite transport | sulphite [cytoplasm] -> sulphite [extracellular] | several | - | SSU1 | -
taurine transport | taurine [cytoplasm] <-> taurine [extracellular] | several | - | - | -
UDPgalactose transport | UDP-D-galactose [cytoplasm] -> UDP-D-galactose [Golgi] | several | - | HUT1 | -
uracil transport | H+ [extracellular] + uracil [extracellular] -> H+ [cytoplasm] + uracil [cytoplasm] | several | - | FUR4 | -
urea transport | 2 H+ [extracellular] + Urea CH4N2O [extracellular] <-> 2 H+ [cytoplasm] + Urea CH4N2O [cytoplasm] | several | - | DUR3 | -
uridine transport | H+ [extracellular] + uridine [extracellular] -> H+ [cytoplasm] + uridine [cytoplasm] | several | - | FUI1 | -
UTP transport | FMN [mitochondrion] + H+ [cytoplasm] + UMP [mitochondrion] + UTP [cytoplasm] -> FMN [cytoplasm] + H+ [mitochondrion] + UMP [cytoplasm] + UTP [mitochondrion] | several | - | RIM2 | -
UMP transport | UMP [cytoplasm] <-> UMP [nucleus] | several | - | - | -
UTP/UMP antiport | 2 H+ [cytoplasm] + UMP [mitochondrion] + UTP [cytoplasm] -> 2 H+ [mitochondrion] + UMP [cytoplasm] + UTP [mitochondrion] | several | - | RIM2 | -
water diffusion | H2O [extracellular] <-> H2O [cytoplasm] | several | - | rt0646 or AQY1 | -
(1->3)-beta-D-glucan transport | (1->3)-beta-D-glucan [cell envelope] <-> (1->3)-beta-D-glucan [cytoplasm] | several | - | - | -
1D-myo-inositol 1,3,4,5,6-pentakisphosphate diffusion | myo-inositol 1,3,4,5,6-pentakisphosphate [cytoplasm] <-> myo-inositol 1,3,4,5,6-pentakisphosphate [nucleus] | several | - | - | -
1D-myo-inositol 1-phosphate transport | 1D-myo-inositol 1-phosphate [endoplasmic reticulum] <-> 1D-myo-inositol 1-phosphate [cytoplasm] | several | - | - | -
2-dehydro-3-deoxy-D-arabino-heptonate7-phohsphate transport | 7-phospho-2-dehydro-3-deoxy-D-arabino-heptonic acid [cytoplasm] <-> 7-phospho-2-dehydro-3-deoxy-D-arabino-heptonic acid [mitochondrion] | several | - | - | -
2-dehydropantoate transport | 2-dehydropantoate [cytoplasm] <-> 2-dehydropantoate [mitochondrion] | several | - | - | -
2-isopropylmalate transport | 2-isopropylmalate [cytoplasm] <-> 2-isopropylmalate [extracellular] | several | - | - | -
2-isopropylmalate transport | 2-isopropylmalate [cytoplasm] <-> 2-isopropylmalate [mitochondrion] | several | - | - | -
2-methyl-1-butanol transport | 2-methylbutanol [cytoplasm] <-> 2-methylbutanol [extracellular] | several | - | - | -
2-methyl-1-butanol transport | 2-methylbutanol [cytoplasm] <-> 2-methylbutanol [mitochondrion] | several | - | - | -
2-methylbutanal transport | 2-methylbutanal [cytoplasm] <-> 2-methylbutanal [extracellular] | several | - | - | -
2-methylbutanal transport | 2-methylbutanal [cytoplasm] <-> 2-methylbutanal [mitochondrion] | several | - | - | -
2-methylpropanal transport | isobutyraldehyde [cytoplasm] <-> isobutyraldehyde [extracellular] | several | - | - | -
2-methylpropanal transport | isobutyraldehyde [cytoplasm] <-> isobutyraldehyde [mitochondrion] | several | - | - | -
2-oxobutanoate transporter | 2-oxobutanoate [cytoplasm] <-> 2-oxobutanoate [mitochondrion] | several | - | - | -
2-oxoglutarate transport | 2-oxoglutarate [extracellular] <-> 2-oxoglutarate [cytoplasm] | several | - | - | -
2-oxoadipate and 2-oxoglutarate transport | 2-oxoadipic acid [mitochondrion] + 2-oxoglutarate [cytoplasm] <-> 2-oxoadipic acid [cytoplasm] + 2-oxoglutarate [mitochondrion] | several | - | ODC2 | -
oxoglutarate/malate exchange | 2-oxoglutarate [mitochondrion] + (S)-malate [cytoplasm] -> 2-oxoglutarate [cytoplasm] + (S)-malate [mitochondrion] | several | - | ODC2 | -
AKG transporter, mitochondrial | 2-oxoglutarate [cytoplasm] + citrate [mitochondrion] -> 2-oxoglutarate [mitochondrion] + citrate [cytoplasm] | several | - | YHM2 | -
citrate transport | citrate [mitochondrion] + (S)-malate [cytoplasm] <-> citrate [cytoplasm] + (S)-malate [mitochondrion] | several | - | CTP1 | -
citrate transport | citrate [cytoplasm] + phosphoenolpyruvate [mitochondrion] <-> citrate [mitochondrion] + phosphoenolpyruvate [cytoplasm] | several | - | CTP1 | -
citrate transport | citrate [cytoplasm] + isocitrate [mitochondrion] <-> citrate [mitochondrion] + isocitrate [cytoplasm] | several | - | CTP1 | -
citrate/isocitrate antiport | citrate [cytoplasm] + isocitrate [peroxisome] <-> citrate [peroxisome] + isocitrate [cytoplasm] | several | - | - | -
citrate/malate antiport | citrate [peroxisome] + (S)-malate [cytoplasm] -> citrate [cytoplasm] + (S)-malate [peroxisome] | several | - | - | - Closed in the default model.
citrate transport | citrate [extracellular] <-> citrate [cytoplasm] | several | - | - | -
malate/oxaloacetate shuttle | (S)-malate [peroxisome] + oxaloacetate [cytoplasm] <-> (S)-malate [cytoplasm] + oxaloacetate [peroxisome] | several | - | - | -
malate transport | (S)-malate [cytoplasm] + phosphate [mitochondrion] -> (S)-malate [mitochondrion] + phosphate [cytoplasm] | several | - | DIC1 | -
L-malate transport | (S)-malate [extracellular] <-> (S)-malate [cytoplasm] | several | - | - | -
2-oxoglutarate transport | 2-oxoglutarate [cytoplasm] <-> 2-oxoglutarate [nucleus] | several | - | - | -
AKG transporter | 2-oxoglutarate [cytoplasm] <-> 2-oxoglutarate [peroxisome] | several | - | - | -
2-phenylethanol transport | 2-phenylethanol [extracellular] <-> 2-phenylethanol [cytoplasm] | several | - | - | -
2-phenylethanol transport | 2-phenylethanol [mitochondrion] <-> 2-phenylethanol [cytoplasm] | several | - | - | -
3-carboxy-4-methyl-2-oxopentanoate transport | (2S)-2-isopropyl-3-oxosuccinate [cytoplasm] <-> (2S)-2-isopropyl-3-oxosuccinate [mitochondrion] | several | - | - | -
3-methyl-oxopentanoate trasport | (S)-3-methyl-2-oxopentanoate [extracellular] <-> (S)-3-methyl-2-oxopentanoate [cytoplasm] | several | - | - | -
3-methylbutanal transport | 3-methylbutanal [cytoplasm] <-> 3-methylbutanal [extracellular] | several | - | - | -
3-methylbutanal transport | 3-methylbutanal [cytoplasm] <-> 3-methylbutanal [mitochondrion] | several | - | - | -
3-octaprenyl-4-hydroxybenzoate transport | 3-hexaprenyl-4-hydroxybenzoic acid [cytoplasm] <-> 3-hexaprenyl-4-hydroxybenzoic acid [mitochondrion] | several | - | - | -
4-aminobenzoate transport | 4-aminobenzoate [cytoplasm] <-> 4-aminobenzoate [extracellular] | several | - | - | -
4-aminobenzoate transport | 4-aminobenzoate [cytoplasm] <-> 4-aminobenzoate [mitochondrion] | several | - | - | -
4-hydroxy-2-oxoglutarate transport | 4-hydroxy-2-oxoglutarate [cytoplasm] <-> 4-hydroxy-2-oxoglutarate [mitochondrion] | several | - | - | -
4-hydroxy-2-oxoglutarate transport | 4-hydroxy-2-oxoglutarate [cytoplasm] <-> 4-hydroxy-2-oxoglutarate [peroxisome] | several | - | - | -
4-hydroxybenzoate transport | 4-hydroxybenzoate [cytoplasm] <-> 4-hydroxybenzoate [mitochondrion] | several | - | - | -
7,8-diaminononanoate transport | 7,8-diaminononanoate [extracellular] <-> 7,8-diaminononanoate [cytoplasm] | several | - | - | -
acetaldehyde transport | acetaldehyde [mitochondrion] -> acetaldehyde [cytoplasm] | several | - | - | 26479039 Closed in the default model.
acetaldehyde transport | acetaldehyde [extracellular] <-> acetaldehyde [cytoplasm] | several | - | - | -
acetate transport | acetate [cytoplasm] <-> acetate [nucleus] | several | - | - | -
acetyl-CoA transport | acetyl-CoA [cytoplasm] <-> acetyl-CoA [nucleus] | several | - | - | -
acetylcarnitine transport | O-acetylcarnitine [peroxisome] -> O-acetylcarnitine [cytoplasm] | several | - | - | -
carnithine-acetylcarnithine carrier | O-acetylcarnitine [cytoplasm] + (R)-carnitine [mitochondrion] -> O-acetylcarnitine [mitochondrion] + (R)-carnitine [cytoplasm] | several | - | CRC1 | -
carnitine transport | (R)-carnitine [cytoplasm] -> (R)-carnitine [peroxisome] | several | - | - | -
carnitine-acetylcarnitine carrier | O-acetylcarnitine [peroxisome] + (R)-carnitine [cytoplasm] -> O-acetylcarnitine [cytoplasm] + (R)-carnitine [peroxisome] | several | - | - | -
O-acetylcarnintine transport | O-acetylcarnitine [cytoplasm] -> O-acetylcarnitine [mitochondrion] | several | - | - | -
ADP transport | ADP [cytoplasm] <-> ADP [nucleus] | several | - | - | -
ADP transport | ADP [cytoplasm] <-> ADP [endoplasmic reticulum] | several | - | - | -
AMP transport | AMP [nucleus] <-> AMP [cytoplasm] | several | - | - | -
ATP diffusion | ATP [cytoplasm] <-> ATP [nucleus] | several | - | - | -
ATP transport | ATP [cytoplasm] <-> ATP [endoplasmic reticulum] | several | - | - | -
bicarbonate transport | bicarbonate [cytoplasm] -> bicarbonate [nucleus] | several | - | - | - Closed in the default model.
CDP transport | CDP [cytoplasm] <-> CDP [nucleus] | several | - | - | -
CO2 transport | carbon dioxide [cytoplasm] <-> carbon dioxide [endoplasmic reticulum] | several | - | - | -